Organism: Mus musculus

Ligands in cell-cell communication lists:
- [this receptor]: listed by CellChatDB v2, ConnectomeDB2025; PCDH signalling; cell-cell contact; PMID 35253643, 32694982, 25171406

Receptor: Pcdhga9